Organism: Homo sapiens
Source: HPA secretome, mainclass

Members (64):
ADGRB1, ANOS1, B3GAT1, BCAN, BTBD17, C1QL1, C1QL2, C1QL3, C1QL4, C1QTNF4, CA10, CA11, CBLN1, CBLN2, CBLN3, CBLN4, CGREF1, CNDP1, CNTN2, CORT, CREG2, DRAXIN, FGF17, FGF3, FGF5, FGFBP3, FSTL5, GALP, HAPLN2, HAPLN4, HSD11B1L, IGLON5, KIAA0319, LGI1, LGI3, LGI4, LUZP2, METRN, NCAN, NMS, NPTX1, NRG3, NTN3, NTN5, NXPH1, NXPH2, NXPH3, NXPH4, OLFM1, OLFM3
PDYN, PTH2, PTPRZ1, SCG3, SCRG1, SERPINI1, SLIT1, SLITRK1, SMIM43, TAFA1, TAFA4, TAFA5, TNR, TTC9B

Category: Locally secreted in brain